MSN1 (SGD:S000005476)
Organism: Saccharomyces cerevisiae S288C
Type: Gene Ontology causal activity model

Annotated activities:
- MSN1 acts in positive regulation of transcription by RNA polymerase II (part of positive regulation of starch catabolic process) [mutant phenotype: PMID 9987114]
- MSN1 acts in positive regulation of transcription by RNA polymerase II (part of cellular hyperosmotic salinity response) [genetic interaction: PMID 10409737]
- MSN1 acts in positive regulation of transcription by RNA polymerase II (part of positive regulation of invasive growth in response to glucose limitation) [mutant phenotype: PMID 8710886]
- MSN1 acts in positive regulation of transcription by RNA polymerase II (part of cellular response to methylglyoxal) [mutant phenotype: PMID 15773992]
- MSN1 acts in positive regulation of transcription by RNA polymerase II (part of cellular response to heat) [mutant phenotype: PMID 10409737]
- MSN1 acts in positive regulation of transcription by RNA polymerase II (part of positive regulation of pseudohyphal growth) [mutant phenotype: PMID 8710886]
- MSN1 has sequence-specific DNA binding [direct assay: PMID 20802496]
Other statements:
- MSN1 (located in cytoplasm) [high throughput direct assay: PMID 22842922]
- MSN1 (located in nucleus) [high throughput direct assay: PMID 22842922]